Pathway figure: Genetic lesions resulting in TR cell deficiency/dysfunction and autoimmunity
Paper: Regulatory T cells: Key Players in Tolerance and Autoimmunity. Talal Chatila. Endocrinol Metab Clin North Am. ;38(2):265-vii. PMC2700045, F2
Text mining of the figure suggests these Homo sapiens genes: IL2RA, APC, STAT5A, IL2, FOXP3, STAT5B

Caption: Genetic lesions resulting in TR cell deficiency/dysfunction and autoimmunity. A. Activation of effector T (Teff) cells by antigen presenting cells (APC) triggers Teff cell activation and IL-2 production. Signaling by the IL-2 /IL-2 receptor (IL-2R)/STAT5 pathway is essential for the competency of TR cells and helps maintain high level expression of Foxp3. It enables the suppression by TR cells of both APC and Teff cell function. X denotes genetic defects associated with IPEX (Foxp3) and IPEX-like syndromes (IL-2Rα chain and STAT5b).
